MNXR199781: reaction in the MetaNetX namespace

Reaction: S-adenosyl-L-homocysteine (MNXM1102167) + a holo ACP domain within [AprI PKS] (MNXM1562715) + apratoxin intermediate-[PCPI domain within AprJ NRPS] (MNXM1562724) + 2 H(+) (MNXM1) = S-adenosyl-L-methionine (MNXM1363767) + apratoxin intermediate-[AprI PKS] (MNXM1562721) + tyrosyl-[PCPI domain within AprJ NRPS] (MNXM1563154)
Mass and charge balanced.
Compounds:
- S-adenosyl-L-homocysteine (MNXM1102167; chebi:57856), C14H20N6O5S, charge 0, SMILES NC1=NC=NC2=C1N=CN2[C@@H]1O[C@H](CSCC[C@H]([NH3+])C(=O)[O-])[C@@H](O)[C@H]1O
- a holo ACP domain within [AprI PKS] (MNXM1562715; metacycM:AprI-ACP-Domain), C14H25N3O8PS*2, charge -1, SMILES [*]N[C@@H](COP(=O)([O-])OCC(C)(C)[C@@H](O)C(=O)NCCC(=O)NCCS)C([*])=O
- apratoxin intermediate-[PCPI domain within AprJ NRPS] (MNXM1562724; metacycM:Apratoxin-Intermediate-PCP1-AprJ), C43H67N5O13PS2*2, charge -1, SMILES [*]N[C@@H](COP(=O)([O-])OCC(C)(C)[C@@H](O)C(=O)NCCC(=O)NCCSC(=O)[C@H](CC1=CC=C(OC)C=C1)NC(=O)/C(C)=C/C1CSC([C@@H](C)[C@@H](O)C[C@H](C)C[C@H](O)C(C)(C)C)=N1)C([*])=O
- H(+) (MNXM1; mnx:PROTON), H, charge 1, SMILES [H+]
- S-adenosyl-L-methionine (MNXM1363767; chebi:59789), C15H23N6O5S, charge 1, SMILES C[S+](CC[C@H]([NH3+])C(=O)[O-])C[C@H]1O[C@@H](N2C=NC3=C2N=CN=C3N)[C@H](O)[C@@H]1O
- apratoxin intermediate-[AprI PKS] (MNXM1562721; metacycM:Apratoxin-Intermediate-AprI), C33H56N4O11PS2*2, charge -1, SMILES [*]N[C@@H](COP(=O)([O-])OCC(C)(C)[C@@H](O)C(=O)NCCC(=O)NCCSC(=O)/C(C)=C/C1CSC([C@@H](C)[C@@H](O)C[C@H](C)C[C@H](O)C(C)(C)C)=N1)C([*])=O
- tyrosyl-[PCPI domain within AprJ NRPS] (MNXM1563154; metacycM:Tyrosyl-PCP1-AprJ), C23H35N4O10PS*2, charge 0, SMILES [*]N[C@@H](COP(=O)([O-])OCC(C)(C)[C@@H](O)C(=O)NCCC(=O)NCCSC(=O)[C@@H]([NH3+])CC1=CC=C(O)C=C1)C([*])=O

The same reaction in each source database:
- MetaCyc RXN-23090: apratoxin intermediate-[AprI PKS] + tyrosyl-[PCPI domain within AprJ NRPS] + S-adenosyl-L-methionine => apratoxin intermediate-[PCPI domain within AprJ NRPS] + a holo ACP domain within [AprI PKS] + S-adenosyl-L-homocysteine + 2 H+
